Triclosan
Chrysemys picta, Comparative Toxicogenomics Database, MeSH D014260

Interactions in context:
- Triclosan inhibits the reaction [[6-fluorotestosterone co-treated with Norgestrel] binds to and results in increased activity of AR protein] (PMID 33049310)
- Triclosan binds to and results in increased activity of ESR1 protein (PMID 33049310)
- Triclosan binds to and results in increased activity of THRA protein (PMID 33049310)
